Kinetic measurements of one enzymatic reaction
Enterobacter cloacae: beta-lactamase (EC 3.5.2.6), ampC (P05364). Source: Beta-ketophosphonates as beta-lactamase inhibitors: Intramolecular cooperativity between the hydrophobic subsites of a class D beta-lactamase (PMID 18572409).
  forward direction; inhibited by Sodium phenyl phenacylphosphonate; rate law Competitive inhibition; pH 7.5, 25 °C; concentration(unknown compound) 2e-06 M, concentration(Sodium phenyl phenacylphosphonate) 0 to 0.001 M, Ki(Sodium phenyl phenacylphosphonate) 0.0002 M, concentration(7-Aminocephalosporanic acid) 0 to 0.0005 M, Km(7-Aminocephalosporanic acid) 0.00029 M
  forward direction; inhibited by Sodium phenyl 4-biphenacylphosphonate; rate law Competitive inhibition; pH 7.5, 25 °C; Km(7-Aminocephalosporanic acid) 0.00029 M, Ki(Sodium phenyl 4-biphenacylphosphonate) 0.0001 M, concentration(7-Aminocephalosporanic acid) 0 to 0.0005 M, concentration(Sodium phenyl 4-biphenacylphosphonate) 0 to 0.001 M, concentration(unknown compound) 2e-06 M
  forward direction; inhibited by Sodium phenyl pentafluorophenacylphosphonate; rate law Competitive inhibition; pH 7.5, 25 °C; Ki(Sodium phenyl pentafluorophenacylphosphonate) 0.00035 M, concentration(Sodium phenyl pentafluorophenacylphosphonate) 0 to 0.001 M, Km(7-Aminocephalosporanic acid) 0.00029 M, concentration(unknown compound) 2e-06 M, concentration(7-Aminocephalosporanic acid) 0 to 0.0005 M
  forward direction; inhibited by Sodium benzyl phenacylphosphonate; rate law Competitive inhibition; pH 7.5, 25 °C; Ki(Sodium benzyl phenacylphosphonate) 0.00067 M, Km(7-Aminocephalosporanic acid) 0.00029 M, concentration(unknown compound) 2e-06 M, concentration(7-Aminocephalosporanic acid) 0 to 0.0005 M, concentration(Sodium benzyl phenacylphosphonate) 0 to 0.001 M
  forward direction; inhibited by Sodium benzyl 4-biphenacylphosphonate; rate law Competitive inhibition; pH 7.5, 25 °C; Ki(Sodium benzyl 4-biphenacylphosphonate) 0.00019 M, concentration(Sodium benzyl 4-biphenacylphosphonate) 0 to 0.001 M, concentration(7-Aminocephalosporanic acid) 0 to 0.0005 M, concentration(unknown compound) 2e-06 M, Km(7-Aminocephalosporanic acid) 0.00029 M
  forward direction; inhibited by Sodium 4-biphenylmethyl 4'-biphenacylphosphonate; rate law Competitive inhibition; pH 7.5, 25 °C; concentration(7-Aminocephalosporanic acid) 0 to 0.0005 M, Ki(Sodium 4-biphenylmethyl 4'-biphenacylphosphonate) 7.4e-05 M, concentration(unknown compound) 2e-06 M, Km(7-Aminocephalosporanic acid) 0.00029 M, concentration(Sodium 4-biphenylmethyl 4'-biphenacylphosphonate) 0 to 0.001 M
  forward direction; inhibited by Sodium benzyl 2-benzoxazolone-5-acyl phosphonate; rate law Competitive inhibition; pH 7.5, 25 °C; Km(7-Aminocephalosporanic acid) 0.00029 M, concentration(7-Aminocephalosporanic acid) 0 to 0.0005 M, Ki(Sodium benzyl 2-benzoxazolone-5-acyl phosphonate) 7e-05 M, concentration(unknown compound) 2e-06 M, concentration(Sodium benzyl 2-benzoxazolone-5-acyl phosphonate) 0 to 0.001 M
  forward direction; inhibited by Sodium benzyl 2-(1',3'-benzothiazol-2'-yl)-2-oxo-ethylphosphonate; rate law Competitive inhibition; pH 7.5, 25 °C; concentration(Sodium benzyl 2-(1',3'-benzothiazol-2'-yl)-2-oxo-ethylphosphonate) 0 to 0.001 M, Km(7-Aminocephalosporanic acid) 0.00029 M, concentration(7-Aminocephalosporanic acid) 0 to 0.0005 M, concentration(unknown compound) 2e-06 M, Ki(Sodium benzyl 2-(1',3'-benzothiazol-2'-yl)-2-oxo-ethylphosphonate) 2.4e-05 M
  forward direction; inhibited by Sodium benzyl 2-hydroxy-2-phenylethylphosphonate; rate law Competitive inhibition; pH 7.5, 25 °C; concentration(7-Aminocephalosporanic acid) 0 to 0.0005 M, concentration(Sodium benzyl 2-hydroxy-2-phenylethylphosphonate) 0 to 0.001 M, concentration(unknown compound) 2e-06 M, Ki(Sodium benzyl 2-hydroxy-2-phenylethylphosphonate) 0.00108 M, Km(7-Aminocephalosporanic acid) 0.00029 M
  forward direction; inhibited by Sodium benzyl 2-hydroxy-2-(4'-biphenyl)ethylphosphonate; rate law Competitive inhibition; pH 7.5, 25 °C; Km(7-Aminocephalosporanic acid) 0.00029 M, concentration(Sodium benzyl 2-hydroxy-2-(4'-biphenyl)ethylphosphonate) 0 to 0.001 M, Ki(Sodium benzyl 2-hydroxy-2-(4'-biphenyl)ethylphosphonate) 0.00026 M, concentration(7-Aminocephalosporanic acid) 0 to 0.0005 M, concentration(unknown compound) 2e-06 M
Fluoribacter gormanii: beta-lactamase (EC 3.5.2.6), blaFEZ-1 (Q9K578). Source: Probing the specificity of the subclass B3 FEZ-1 metallo-beta-lactamase by site-directed mutagenesis (PMID 15159411).
  forward direction; cofactor Zn2+; rate law Michaelis-Menten; recombinant; pH 6, 30 °C; Km(7-Aminocephalosporanic acid) 0.001 M, kcat/Km(7-Aminocephalosporanic acid) 3e+04 M^-1 s^-1, concentration(Zn2+) 4e-07 M, kcat 30 s^-1
  forward direction; cofactor Zn2+

Reaction: H2O + 7-Aminocephalosporanic acid <-> Substituted beta-amino acid (SABIO-RK)